# BUB1-BUB3 complex

Organism: Homo sapiens
Source: CORUM
Cell line: HeLa S3 cells
Purification: coimmunoprecipitation
Reference: PMID 15525512

Bub1-Bub3 phosphorylated Cdc20. Bub1 alone also efficiently phosphorylatedCdc20, indicating that Bub3 is not required for this process.

Subunits (2):
- BUB1 (BUB1 mitotic checkpoint serine/threonine kinase): Mitotic checkpoint serine/threonine-protein kinase BUB1
- BUB3 (BUB3 mitotic checkpoint protein): Mitotic checkpoint protein BUB3

Functions: protein phosphorylation
